Organism: Escherichia coli

Sub-pathway: D-ribulose 5-phosphate from D-glucose 6-phosphate (oxidative stage)
Step 3 of 3: 6-phosphogluconate dehydrogenase, decarboxylating, gene gnd, UniProt P37754, EC 1.1.1.44
  6-phospho-D-gluconate + NADP(+) = D-ribulose 5-phosphate + CO2 + NADPH [RHEA:10116]
  Function: Catalyzes the oxidative decarboxylation of 6-phosphogluconate to ribulose 5-phosphate and CO(2), with concomitant reduction of NADP to NADPH.
  Evidence for the pathway: by similarity

Pathway: pentose phosphate pathway (carbohydrate degradation) in Escherichia coli.
